CD33: innate immunity interactions
Curated in InnateDB. Organism: Homo sapiens.

- CD33 physically associates with CD14 (physical association; CD14 DNA). anti bait coimmunoprecipitation, dendritic cell, peripheral blood mononuclear cell, PMID 25059667